POU4F1 (POU class 4 homeobox 1)
Homo sapiens, TRRUST v2

Content: regulatory links found by sentence-based text mining and checked by hand

Activated targets (1):
- HSP90AA1 (heat shock protein 90 alpha family class A member 1): PMID 15818685

Targets, direction not stated (1):
- HPSE (heparanase): PMID 16112651
